Receptor: KCNJ11
Organism: Homo sapiens
Protein name: ATP-sensitive inward rectifier potassium channel 11

Ligands in cell-cell communication lists:
1. Adenosine triphosphate: listed by MetaLinksDB; metabolite inhibition; score 995
2. Cyclic AMP: listed by MetaLinksDB; metabolite activation; score 900
3. Ethanol: listed by MetaLinksDB; metabolite activation; score 722
4. Glyburide: listed by MetaLinksDB; metabolite inhibition; score 996
5. Repaglinide: listed by MetaLinksDB; metabolite inhibition; score 838